Candidate Homo sapiens genes, from OCR of the figure and alias matching: MKRN2, GSK3B, CTNNB1

Caption: Inhibition of neurogenesis and axis duplication by mkrn2 via PI3K/Akt signaling pathway.
Paper: Makorin-2 Is a Neurogenesis Inhibitor Downstream of Phosphatidylinositol  3-Kinase/Akt (PI3K/Akt)  Signal. Pai-Hao Yang, et al. J Biol Chem. 2008 Mar 28;283(13):8486-8495. PMC2417189, F8
Pathway figure: Inhibition of neurogenesis and axis duplication by mkrn2 via PI3K/Akt  signaling pathway
